DCX: pathway-derived functional interactions
Reactome functional interaction network. Organism: Homo sapiens.

DCX is functionally linked, without direction, to [same complex, shared input] NFASC.